KuzKopWil2006.ode (SBML model, repository matthiaskoenig/sbmlutils)

XPP model
This model was converted from XPP ode format to SBML using sbmlutils-0.1.5a6.
#this is the two compartment model with a brief NMDA activation
alphan(V)=-0.0032*tk*(V+5.)/(exp(-(V+5.)/10.) - 1.) betan(V)=0.05*tk*exp(-((V+10.)/16.))
alpham(V)=-0.32*(V+31.)/(exp(-(V+31.)/4.) - 1.) betam(V)=0.28*(V+4.)/(exp((V+4.)/5.) - 1.) minf(v)=alpham(v)/(alpham(v)+betam(v)) alphah(V)=0.2*th*exp(-((V+47.)/18.)) betah(V)=25.*th/(1.+(exp(-(V+24.)/5.)))
gNa1(v,h)=gbarNa1*(minf(v)**3)*h gK2(n)=gbarK2*(n**4) gK1(x)=gbarK1/(1. + exp(-(x-vHk)/vSk))
v1'=i1+gCa1(v1)*(ECa-v1)+(gKCa1(u1)+gk1(v1)+gK2(n1))*(EK-v1)+gL1*(EL1-v1)+gNa1(v1,h1)*(ENa-v1)+nd*gc*(v2-v1)*r1*r2*r2/(r1*r1+r2*r2) u1'= 2.*buf1*(gCa1(v1)*(ECa - v1)/H - u1/tC1)/r1 n1'= alphan(v1)*(1.-n1)-betan(v1)*n1 h1'= alphah(v1)*(1.-h1)-betah(v1)*h1
v2'=gCa1(v2)*(ECa-v2)+(gKCa1(u2)+gK1(v2)+gK2(n2))*(EK-v2)+gL1*(EL1-v2)+gNa1(v2,h2)*(ENa-v2)+gc*(v1-v2)*r1*r1*r2/(r1*r1+r2*r2)+gnmda(v2)*(eNMDA-v2)+gampa*tnmda*(eAMPA-v2)+gGABA*(eGABA-v2) u2'= 2.*buf1*(gCa1(v2)*(ECa - v2)/H - u2/tC1)/r2 n2'= alphan(v2)*(1.-n2)-betan(v2)*n2 h2'= alphah(v2)*(1.-h2)-betah(v2)*h2
alphac1(V,tsc)=if (abs(V+50)>0.00001) then (-0.0032*tsc*(V+50.)/(exp(-(V+50.)/5.) - 1.)) else (0.016*tsc) betac1(V,tsc)=0.05*tsc*exp(-(V+55.)/40.) csinf(V)=alphac1(V,1)/(alphac1(V,1)+betac1(V,1))
# NMDA receptor activation tnmda=heav(t-idel)-heav(t-idur-idel) gnmda(v)=(tnmda*gbarNMDA+gbarNMDAc)/(1+0.28*Mg*exp(-me*v)) aux nmda=gnmda(v2) aux ilong=(v1-v2)*gc
gCa1(V)=gbarCa1*(csinf(V)**4) gKCa1(x)=gbarKCa1*(x**4)/((x**4) + (k1**4))
par idel=600, idur=500 par gL1=0.05, EL1=-50, buf1=0.05, gbarKCa1=0.3, k1=250., r1=10., r2=0.5,tC1=4 par gbarCa1=0.15, gbarK2=4 par gbarK1=0.4,vHk=-10, vSk=7 par i1=0., gc=0.3 par ENa=55., ECa=100., EK=-90. par H=.019298,tk=1 par gbarNMDA=0.4, gbarNMDAc=0, Mg=0.5, me=0.08, eNMDA=0 par nd=10 par gbarNa1=150, th=0.05 par gGABA=0,eGABA=-50 par gAMPA=0,eAMPA=0
init v1=-54.4, u1=91.6, n1=0.17, h1=0.13, v2=-60, u2=149, n2=0.0025, h2=1
@ MAXSTOR=40000,TOTAL=2000,bell=off,XP=t,YP=v1 @ BOUND=10000,DT=0.1,METH=stiff,XHI=2000,YLO=-60,YHI=60
done
This file has been produced by sbmlutils.
Copyright © 2017 Matthias Koenig
Redistribution and use of any part of this model, with or without modification, are permitted provided that the following conditions are met:
Redistributions of this SBML file must retain the above copyright notice, this list of conditions and the following disclaimer.
Redistributions in a different form must reproduce the above copyright notice, this list of conditions and the following disclaimer in the documentation and/or other materials provided with the distribution.


Rules and equations
- d(v1)/dt = i1 + gca1(v1, gbarca1) * (eca - v1) + (gkca1(u1, gbarkca1, k1) + gk1(v1, gbark1, vhk, vsk) + gk2(n1, gbark2)) * (ek - v1) + gl1 * (el1 - v1) + gna1(v1, h1, gbarna1) * (ena - v1) + nd * gc * (v2 - v1) * r1 * r2 * r2 / (r1 * r1 + r2 * r2)
- d(u1)/dt = 2 * buf1 * (gca1(v1, gbarca1) * (eca - v1) / h - u1 / tc1) / r1
- d(n1)/dt = alphan(v1, tk) * (1 - n1) - betan(v1, tk) * n1
- d(h1)/dt = alphah(v1, th) * (1 - h1) - betah(v1, th) * h1
- d(v2)/dt = gca1(v2, gbarca1) * (eca - v2) + (gkca1(u2, gbarkca1, k1) + gk1(v2, gbark1, vhk, vsk) + gk2(n2, gbark2)) * (ek - v2) + gl1 * (el1 - v2) + gna1(v2, h2, gbarna1) * (ena - v2) + gc * (v1 - v2) * r1 * r1 * r2 / (r1 * r1 + r2 * r2) + gnmda(v2, gbarnmda, gbarnmdac, me, mg, tnmda) * (enmda - v2) + gampa * tnmda * (eampa - v2) + ggaba * (egaba - v2)
- d(u2)/dt = 2 * buf1 * (gca1(v2, gbarca1) * (eca - v2) / h - u2 / tc1) / r2
- d(n2)/dt = alphan(v2, tk) * (1 - n2) - betan(v2, tk) * n2
- d(h2)/dt = alphah(v2, th) * (1 - h2) - betah(v2, th) * h2
- tnmda = heav(t - idel) - heav(t - idur - idel)
- nmda = gnmda(v2, gbarnmda, gbarnmdac, me, mg, tnmda)
- ilong = (v1 - v2) * gc
- t = time

Functions
- max(x, y) = {x if x > y; otherwise y}
- min(x, y) = {x if x < y; otherwise y}
- heav(x) = {0 if x < 0; 0.5 if x = 0; 1 if x > 0}
- mod(x, y) = {x - y * ceiling(x / y) if x < 0 xor y < 0; otherwise x - y * floor(x / y)}
- alphan(v, tk) = (-0.0032) * tk * (v + 5) / (exp((-(v + 5)) / 10) - 1)
- betan(v, tk) = 0.05 * tk * exp(-(v + 10) / 16)
- alpham(v) = (-0.32) * (v + 31) / (exp((-(v + 31)) / 4) - 1)
- betam(v) = 0.28 * (v + 4) / (exp((v + 4) / 5) - 1)
- minf(v) = alpham(v) / (alpham(v) + betam(v))
- alphah(v, th) = 0.2 * th * exp(-(v + 47) / 18)
- betah(v, th) = 25 * th / (1 + exp((-(v + 24)) / 5))
- gna1(v, h, gbarna1) = gbarna1 * minf(v)^3 * h
- gk2(n, gbark2) = gbark2 * n^4
- gk1(x, gbark1, vhk, vsk) = gbark1 / (1 + exp((-(x - vhk)) / vsk))
- alphac1(v, tsc) = {abs(v + 50) > 1e-05 if (-0.0032) * tsc * (v + 50) / (exp((-(v + 50)) / 5) - 1); otherwise 0.016 * tsc}
- betac1(v, tsc) = 0.05 * tsc * exp((-(v + 55)) / 40)
- csinf(v) = alphac1(v, 1) / (alphac1(v, 1) + betac1(v, 1))
- gnmda(v, gbarnmda, gbarnmdac, me, mg, tnmda) = (tnmda * gbarnmda + gbarnmdac) / (1 + 0.28 * mg * exp((-me) * v))
- gca1(v, gbarca1) = gbarca1 * csinf(v)^4
- gkca1(x, gbarkca1, k1) = gbarkca1 * x^4 / (x^4 + k1^4)

Parameters
idel = 600; idur = 500; gl1 = 0.05; el1 = -50; buf1 = 0.05; gbarkca1 = 0.3; k1 = 250; r1 = 10; r2 = 0.5; tc1 = 4; gbarca1 = 0.15; gbark2 = 4
gbark1 = 0.4; vhk = -10; vsk = 7; i1 = 0; gc = 0.3; ena = 55; eca = 100; ek = -90; h = 0.019298; tk = 1; gbarnmda = 0.4; gbarnmdac = 0
mg = 0.5; me = 0.08; enmda = 0; nd = 10; gbarna1 = 150; th = 0.05; ggaba = 0; egaba = -50; gampa = 0; eampa = 0; v1 = -54.4; u1 = 91.6
n1 = 0.17; h1 = 0.13; v2 = -60; u2 = 149; n2 = 0.0025; h2 = 1